RHOG (ras homolog gene family, member G (rho G))
Signalling relations curated in SPIKE. Organism: Homo sapiens.

- Member of: Rho GTPases (family)
- Interacts with: DOCK1 (Y2H) [PMID 17145710]; ELMO1 (Y2H) [PMID 12879077, 17145710]